EC 6.3.2.36: 4-phosphopantoate--beta-alanine ligase

Other names: phosphopantothenate synthetase
Class: Ligases (EC 6.-.-.-) > Forming carbon-nitrogen bonds (EC 6.3.-.-) > Acid--amino-acid ligases (peptide synthases) (EC 6.3.2.-)
Reaction catalysed:
- (R)-4-phosphopantoate + beta-alanine + ATP = (R)-4'-phosphopantothenate + AMP + diphosphate + H(+)
Rhea reactions: (R)-4-phosphopantoate + beta-alanine + ATP = (R)-4'-phosphopantothenate + AMP + diphosphate + H(+) (RHEA:27930)
Comments:
- The conversion of (R)-pantoate to (R)-4'-phosphopantothenate is part of the pathway leading to biosynthesis of 4'-phosphopantetheine, an essential cofactor of coenzyme A and acyl-carrier protein.
- In bacteria and eukaryotes this conversion is performed by condensation with beta-alanine, followed by phosphorylation (EC 6.3.2.1 and EC 2.7.1.33, respectively).
- In archaea the order of these two steps is reversed, and phosphorylation precedes condensation with beta-alanine.
- The two archaeal enzymes that catalyze this conversion are EC 2.7.1.169 and this enzyme.
Pathways recorded on its proteins:
- Cofactor biosynthesis; coenzyme A biosynthesis (5)

Swiss-Prot proteins (5 in 5 organisms):
- Methanocaldococcus jannaschii (strain ATCC 43067 / DSM 2661 / JAL-1 / JCM 10045 / NBRC 100440) (Methanococcus jannaschii): MJ0209 (Q57662)
- Methanosarcina mazei (strain ATCC BAA-159 / DSM 3647 / Goe1 / Go1 / JCM 11833 / OCM 88) (Methanosarcina frisia): MM_2281 (Q8PUQ1)
- Methanospirillum hungatei JF-1 (strain ATCC 27890 / DSM 864 / NBRC 100397 / JF-1): Mhun_0832 (Q2FUA9)
- Thermococcus kodakarensis (strain ATCC BAA-918 / JCM 12380 / KOD1) (Pyrococcus kodakaraensis (strain KOD1)): TK1686 (Q5JIZ8)
- Thermococcus onnurineus (strain NA1): TON_1374 (B6YXQ1)
